Serotonin N-acetyltransferase (AANAT, UniProt Q16613)

Organism: Homo sapiens
EC: 2.3.1.87

Function
Controls the night/day rhythm of melatonin production in the pineal gland. Catalyzes the N-acetylation of serotonin into N-acetylserotonin, the penultimate step in the synthesis of melatonin.

Reactions catalysed
Serotonin + Acetyl-CoA => N-Acetylserotonin + Coenzyme A